# MYB58 regulon

Organism: Arabidopsis thaliana
Source: ATRM (Arabidopsis Transcriptional Regulatory Map)

Activated targets (10):
- ATCCR1 (AT1G15950), cinnamoyl coa reductase 1: PMID 19122102
- 4CL1 (AT1G51680), 4-coumarate:CoA ligase 1: PMID 19122102
- C4H (AT2G30490), cinnamate-4-hydroxylase: PMID 19122102
- PAL1 (AT2G37040), PHE ammonia lyase 1: PMID 19122102
- IRX12 (AT2G38080), Laccase/Diphenol oxidase family protein: PMID 19122102
- CYP98A3 (AT2G40890), cytochrome P450, family 98, subfamily A, polypeptide 3: PMID 19122102
- CCoAOMT1 (AT4G34050), S-adenosyl-L-methionine-dependent methyltransferases superfamily protein: PMID 19122102
- CAD6 (AT4G37970), cinnamyl alcohol dehydrogenase 6: PMID 19122102
- HCT (AT5G48930), hydroxycinnamoyl-CoA shikimate/quinate hydroxycinnamoyl transferase: PMID 19122102
- ATOMT1 (AT5G54160), O-methyltransferase 1: PMID 19122102

Regulator gene: AT1G16490, myb domain protein 58
